ursodoxicoltaurine
Rattus, Comparative Toxicogenomics Database, MeSH C031655

Interactions in context:
- ABCB11 protein affects the transport of ursodoxicoltaurine (PMID 15297262)
- SLC10A1 protein affects the transport of ursodoxicoltaurine (PMID 15297262)
